MNXR181012: anthocyanidin reductase

Reaction: 2 NADH (MNXM10) + Ephdine (MNXM1369089) + 3 H(+) (MNXM1) = (+)-gallocatechin (MNXM114386) + 2 NAD(+) (MNXM8)
Mass and charge balanced.
EC numbers: 1.3.1.77 (anthocyanidin reductase [(2R,3R)-flavan-3-ol-forming])

The same reaction in each source database:
- ModelSEED rxn35643 (anthocyanidin reductase; 1.3.1.77-RXN.c.metaexp.CPD-10358_CPD-7090_NAD_NADH; AtANR; MtANR; flavan-3-ol:NAD(P)+ oxidoreductase): 2 NAD + (+)-Gallocatechin = 2 NADH + 3 H+ + Ephdine
